Pathway: hydrogen sulfide biosynthesis
Organism: Parabacteroides distasonis (strain ATCC 8503 / DSM 20701 / CIP 104284 / JCM 5825 / NCTC 11152)

Class: Sulfur metabolism

Sub-pathway: sulfite from sulfate
Step 1 of 3: Sulfate adenylyltransferase subunit 2, gene cysD (BDI_0795), UniProt A6LA51, EC 2.7.7.4
  sulfate + ATP + H(+) = adenosine 5'-phosphosulfate + diphosphate [RHEA:18133]
  Function: With CysN forms the ATP sulfurylase (ATPS) that catalyzes the adenylation of sulfate producing adenosine 5'-phosphosulfate (APS) and diphosphate, the first enzymatic step in sulfur assimilation pathway. APS synthesis involves the formation of a high-energy phosphoric-sulfuric acid anhydride bond driven by GTP hydrolysis by CysN coupled to ATP hydrolysis by CysD.
  Evidence for the pathway: by sequence model
